UBC32-RED pair defines a function branch of the endoplasmic reticulum associated degradation (ERAD) pathway involved in turnover of ethylene receptors
ER-related E2-E3 ubiquitin enzyme pair regulates ethylene response by modulating the turnover of ethylene receptors. Qingcui Zhao, et al. Nat Commun. 2025;16(NA). PMC12214528, F9

In the absence of ethylene, the active ETRs interact with CTR1, suppressing the ethylene signaling pathway; ethylene could cause disassociation of CTR1 and ETRs and the released CTR1 will initiate ethylene signaling. The ethylene-bound receptors were recognized by UBC32-RED module and then degraded via ERAD. Meanwhile, activation of ethylene signaling resulted in elevation of ETRs expression and de novo synthesis of active receptors, replacing the degraded ethylene-bound receptors

Text mining of the figure suggests these Homo sapiens genes: IK, DYRK3, CALCR, SLC31A1, CCDC174, CELF2
